A scenario is the conversion of a defined substrate into a defined product. Each reaction list is pooled over the scenarios named above it and their alternative paths, so a single conversion may use only some of its reactions.

Scenarios: Dihydrobiopterin to Tetrahydrobiopterin (3 paths); GTP to Tetrahydrobiopterin
  H2O + GTP <=> Formamidopyrimidine nucleoside triphosphate (EC 3.5.4.16)
  H2O + Formamidopyrimidine nucleoside triphosphate <=> Formate + H+ + 2,5-Diaminopyrimidine nucleoside triphosphate (EC 3.5.4.16)
  2,5-Diaminopyrimidine nucleoside triphosphate <=> 2,5-Diamino-6-(5'-triphosphoryl-3',4'-trihydroxy-2'-oxopentyl)- amino-4-oxopyrimidine (EC 3.5.4.16)
  2,5-Diamino-6-(5'-triphosphoryl-3',4'-trihydroxy-2'-oxopentyl)- amino-4-oxopyrimidine => H2O + 7,8-Dihydroneopterin 3'-triphosphate (EC 3.5.4.16)
  7,8-Dihydroneopterin 3'-triphosphate <=> Triphosphate + 6-Pyruvoyltetrahydropterin (EC 4.2.3.12)
  NADP + 6-Lactoyl-5,6,7,8-tetrahydropterin <=> NADPH + H+ + 6-Pyruvoyltetrahydropterin (EC 1.1.1.153, 1.1.1.220)
  NAD + Tetrahydrobiopterin => NADH + H+ + Dihydrobiopterin (EC 1.5.1.34, 1.6.99.7)
  4a-Hydroxytetrahydrobiopterin <=> H2O + Dihydrobiopterin (EC 4.2.1.96)
  NADP + Tetrahydrobiopterin => NADPH + H+ + Dihydrobiopterin (EC 1.5.1.34)
  NADP + Tetrahydrobiopterin <=> NADPH + H+ + 6-Lactoyl-5,6,7,8-tetrahydropterin (EC 1.1.1.153)
  O2 + L-Phenylalanine + Tetrahydrobiopterin => L-Tyrosine + 4a-Hydroxytetrahydrobiopterin (EC 1.14.16.1)

Name of this SEED subsystem: Pterin biosynthesis